Pathway figure: The Elizabeth River Story: A Case Study in Evolutionary Toxicology
Paper: PMC4733656
Candidate Homo sapiens genes, from OCR of the figure and alias matching: AHR, ARNT, CYP1B1, AHRR
